tripeptidyl-peptidase I
EC 3.4.14.9
Class: Hydrolases > Acting on peptide bonds (peptidases) > Dipeptidyl-peptidases and tripeptidyl-peptidases
Also called: tripeptidyl aminopeptidase; tripeptidyl peptidase

[Reaction]
Release of an N-terminal tripeptide from a polypeptide, but also has endopeptidase activity.

[Comment]
A lysosomal enzyme that is active at acidic pH. Deficient in classical late-infantile neuronal ceroid lipofuscinosis brain tissue. Belongs in peptidase family S53. Formerly included in EC 3.4.14.8.

[Orthologs]
tripeptidyl-peptidase I (TPP1, CLN2, K01279): human TPP1

[History]
EC 3.4.14.9 created 1992 (part of EC 3.4.14.8 created 1989, incorporated 1992), modified 2000, modified 2001, modified 2003

[References]
Ezaki J et al. A lysosomal proteinase, the late infantile neuronal ceroid lipofuscinosis gene (CLN2) product, is essential for degradation of a hydrophobic protein, the subunit c of ATP synthase. J Neurochem 72:2573-82 (1999) PMID:10349869
Rawlings ND and Barrett AJ. Tripeptidyl-peptidase I is apparently the CLN2 protein absent in classical late-infantile neuronal ceroid lipofuscinosis. Biochim Biophys Acta 1429:496-500 (1999) PMID:9989235
Ezaki J et al. Characterization of endopeptidase activity of tripeptidyl peptidase-I/CLN2 protein which is deficient in classical late infantile neuronal ceroid lipofuscinosis. Biochem Biophys Res Commun 268:904-8 (2000) PMID:10679303
Junaid MA et al. Purification and characterization of bovine brain lysosomal pepstatin-insensitive proteinase, the gene product deficient in the human late-infantile neuronal ceroid lipofuscinosis. J Neurochem 74:287-94 (2000) PMID:10617131
Lin L et al. The human CLN2 protein/tripeptidyl-peptidase I is a serine protease that autoactivates at acidic pH. J Biol Chem 276:2249-55 (2001) PMID:11054422
